Kinetic measurements of one enzymatic reaction
Escherichia coli: tartronate-semialdehyde synthase (EC 4.1.1.47), gcl (P0AEP7). Source: Glyoxylate carboligase: a unique thiamin diphosphate- dependent enzyme that can cycle between the 4'-aminopyrimidinium and 1',4'-iminopyrimidine tautomeric forms in the absence of the conserved glutamate (PMID 22970650).
  forward direction; cofactor Mg2+, FAD

Reaction: Thiamine diphosphate + GCL + Propionylphosphinate <-> GCL-1',4'-iminophosphinopropionylThDP (SABIO-RK)